Pathway figure: PGE2 mediates early implantation
Paper: Prostaglandin E2 involvement in mammalian female fertility: ovulation, fertilization, embryo development and early implantation. Jean Damascene Niringiyumukiza, et al. Reprod Biol Endocrinol. 2018;16:43. PMC5928575, F5
Candidate Homo sapiens genes, from OCR of the figure and alias matching: EGFR, CXCL12, CXCR4

Caption: a PGE2 mediates early implantation. a Upon ovulation, PGE2 is secreted by the following reproductive organs: ovaries, endometrium and oviduct, as well as the embryo. EP2 induces LH receptor expression on the corpus luteum to secrete P4 and stimulate its continuous release into the in utero-ovarian circulation. P4 exerts positive feedback to the ovaries, endometrium and oviduct to recognize and maintain the ongoing implantation and embryo development. Via EP4, PGE2 increases the activity of adenylate cyclase (AC) and nitric oxide synthase (OS) successivelyto increase synthesis and nitric oxide (NO) release. NO, a vasodilator, increases the utero-ovarian blood flow and the concentration of pro-pregnancy factors. Additionally, E2 secreted by the embryo and endometrium stimulates PGE2/EP2 to increase the secretion of P4 and inhibits PGFS and CRB1, enzymes involved in the synthesis of PGF2α, an antagonist of PGE2. b In endometrial cells with EP2 receptors, PGE2 stimulates the expression of CXCR4 via the EGFR-PI3K/ERK1/2 pathway. CXCR4 is bound by the chemokine CXCL12, which is secreted by the embryo. PGE2 also stimulates the EGFR-PI3K/ERK1/2 pathway to induce the expression of genes involved in cell proliferation, differentiation and uterine receptivity
